METTL1 (methyltransferase 1, tRNA methylguanosine)
Homo sapiens, PhosphoSitePlus regulatory sites

Protein type: EC 2.1.1.33; METHYLTRANSFERASE; Methyltransferase; RNA processing
UniProt: Q9UBP6

Modified sites with a known effect (1):
- S27 phosphorylation: YYRQRAHsNPMADHT | function: enzymatic activity, inhibited; protein conformation | PMID 15861136; 25233213; 36599985
